Organism: Homo sapiens
Type: enzyme
Location: Cytoplasm; Golgi apparatus; Endoplasmic reticulum
General function: Involved in protein binding
Specific function: May mediate the intracellular trafficking of ceramide in a non-vesicular manner
Domains: START (PF01852), PH (PF00169)

## Associated metabolites
Cer(d18:1/12:0); Cer(d18:1/22:0); Cer(d18:1/25:0); Cer(d18:1/24:0); Cer(d18:1/20:0); Cer(d18:1/18:0); Cer(d18:1/24:1(15Z)); Cer(d18:1/26:0); Cer(d18:1/18:1(9Z)); Cer(d18:1/16:0); Cer(d18:1/23:0); Dihydroceramide; Cer(t18:0/16:0); Cer(d18:0/12:0); Cer(d18:0/14:0); Cer(d18:0/16:0); Cer(d18:0/18:0); Cer(d18:0/18:1(11Z)); Cer(d18:0/18:1(9Z)); Cer(d18:0/20:0); Cer(d18:0/22:0); Cer(d18:0/22:1(13Z)); Cer(d18:0/23:0); Cer(d18:0/24:0); Cer(d18:0/24:1(15Z)); Cer(d18:0/25:0); Cer(d18:0/26:0); Cer(d18:0/26:1(17Z)); Cer(d18:1/14:0); Cer(d18:1/18:1(11Z)); Cer(d18:1/22:1(13Z)); 3-O-Sulfogalactosylceramide (d18:1/24:0); Galabiosylceramide (d18:1/9Z-18:1); Galabiosylceramide (d18:1/16:0); Galabiosylceramide (d18:1/18:0); Galabiosylceramide (d18:1/20:0); Galabiosylceramide (d18:1/22:0); Galabiosylceramide (d18:1/24:1(15Z)); Galabiosylceramide (d18:1/26:1(17Z)); Galabiosylceramide (d18:1/26:0); Galabiosylceramide (d18:1/24:0); Galabiosylceramide (d18:1/25:0); LacCer(d18:1/12:0); LacCer(d18:1/24:1(15Z)); LacCer(d18:1/26:1(17Z)); LacCer(d18:1/26:0); LacCer(d18:1/25:0); Trihexosylceramide (d18:1/12:0); Trihexosylceramide (d18:1/9Z-18:1); Trihexosylceramide (d18:1/16:0); Trihexosylceramide (d18:1/18:0); Trihexosylceramide (d18:1/20:0); Trihexosylceramide (d18:1/22:0); Trihexosylceramide (d18:1/24:1(15Z)); Trihexosylceramide (d18:1/26:1(17Z)); Trihexosylceramide (d18:1/24:0); Trihexosylceramide (d18:1/25:0); Tetrahexosylceramide (d18:1/12:0); Tetrahexosylceramide (d18:1/9Z-18:1); Tetrahexosylceramide (d18:1/16:0); Tetrahexosylceramide (d18:1/18:0); Tetrahexosylceramide (d18:1/20:0); Tetrahexosylceramide (d18:1/22:0); Tetrahexosylceramide (d18:1/24:1(15Z)); Tetrahexosylceramide (d18:1/26:1(17Z)); Tetrahexosylceramide (d18:1/26:0); Tetrahexosylceramide (d18:1/24:0); Tetrahexosylceramide (d18:1/25:0); GlcCer(d18:1/12:0); GlcCer(d18:1/9Z-18:1); GlcCer(d18:1/16:0); GlcCer(d18:1/18:0); GlcCer(d18:1/20:0); GlcCer(d18:1/22:0); GlcCer(d18:1/24:1(15Z)); GlcCer(d18:1/26:1(17Z)); GlcCer(d18:1/26:0); GlcCer(d18:1/24:0); GlcCer(d18:1/25:0); LacCer(d18:1/16:0); Galactosylceramide (d18:1/16:0); Galactosylceramide (d18:1/18:0); Galactosylceramide (d18:1/20:0); Galactosylceramide (d18:1/22:0); Galactosylceramide (d18:1/24:1(15Z)); Galactosylceramide (d18:1/26:1(17Z)); Galactosylceramide (d18:1/18:1(9Z)); LacCer(d18:1/18:0); Lactosyceramide (d18:1/18:1(9Z)); LacCer(d18:1/22:0); LacCer(d18:1/24:0); Inositol-P-ceramide; Mannosyl-diinositol-phosphorylceramide; Mannosyl-inositol-phosphorylceramide; 3-O-Sulfogalactosylceramide (d18:1/12:0); 3-O-Sulfogalactosylceramide (d18:1/14:0); 3-O-Sulfogalactosylceramide (d18:1/16:0); 3-O-Sulfogalactosylceramide (d18:1/18:0); 3-O-Sulfogalactosylceramide (d18:1/20:0); 3-O-Sulfogalactosylceramide (d18:1/22:0); 3-O-Sulfogalactosylceramide (d18:1/18:1(9Z)); 3-O-Sulfogalactosylceramide (d18:1/24:1(15Z)); 3-O-Sulfogalactosylceramide (d18:1/26:1(17Z)); Galactosylceramide (d18:1/12:0); Galactosylceramide (d18:1/14:0); Diacylglycerol

## References
PMID 14702039, PMID 15489334, PMID 18669648, PMID 19690332, PMID 17081983, PMID 10212244, PMID 11007769, PMID 14685229, PMID 16895911, PMID 17591919

Protein: Collagen type IV alpha-3-binding protein (gene COL4A3BP, UniProt Q9Y5P4, HMDBP01298, locus 5q13.3); also called Ceramide transfer protein, GPBP, Goodpasture antigen-binding protein, START domain-containing protein 11, StAR-related lipid transfer protein 11, StARD11, hCERT